TEN1: pathway-derived functional interactions
Reactome functional interaction network. Organism: Homo sapiens.

- TEN1 acts on and is acted on by [activation, catalysis, same complex, shared input] ACD, POLA1, POLA2, POT1, PRIM1, PRIM2, TERF1, TERF2, TERF2IP, TINF2.
- TEN1 acts on and is acted on by [catalysis, same complex, shared input] CTC1, STN1.
- TEN1 is functionally linked, without direction, to [shared input] RFC1, RFC2, RFC3, RFC4, RFC5.